MNXR199934: reaction in the MetaNetX namespace

Reaction: (2R)-2,4-dihydroxybutanoate + H(+) = 3-deoxy-L-glycero-tetronate + H2O
Mass and charge balanced.
Compounds:
- (2R)-2,4-dihydroxybutanoate (MNXM1559803; metacycM:CPD-25708), C4H7O4, charge -1, SMILES O=C([O-])[C@H](O)CCO
- H(+) (MNXM1; mnx:PROTON), H, charge 1, SMILES [H+]
- 3-deoxy-L-glycero-tetronate (MNXM1559837; metacycM:CPD-25864), C4H6O3, charge 0, SMILES O=C1OCC[C@@H]1O
- H2O (WATER; mnx:WATER), H2O, charge 0, SMILES [H]O[H]

The same reaction in each source database:
- MetaCyc RXN-23275: 3-deoxy-L-glycero-tetronate + H2O <=> (2R)-2,4-dihydroxybutanoate + H+
